One subsystem of OptFlux repository model iBif452, a genome-scale metabolic model of an organism that the file does not name: 1 reaction.

Boundary reactions, boundary, closed by default: Uracil_C4H4N2O2.

Subsystem: uracil/Exchange